KIF11: pathway-derived functional interactions
Reactome functional interaction network. Organism: Homo sapiens.

- KIF11 is functionally linked, without direction, to [same complex, shared input] ACTR10, ACTR1A, ARCN1, CAPZA1, CAPZA2, CAPZA3, CAPZB, COPA, COPB1, COPB2, COPE, COPG1, COPG2, COPZ1, COPZ2, DCTN1, DCTN2, DCTN3, DCTN4, DCTN5, DCTN6, KDELR1, KDELR2, KDELR3, RAB1B, SEC22B, SURF4, TMED10, TMED2, TMED3, TMED7, TMED9.
- KIF11 is functionally linked, without direction, to [shared input] ACTR1B, BNIP1, DYNC1H1, DYNC1I1, DYNC1I2, DYNC1LI1, DYNC1LI2, DYNLL1, DYNLL2, HLA-DPA1, HLA-DPB1, HLA-DQA1, HLA-DQA2, HLA-DQB1, HLA-DQB2, HLA-DRA, HLA-DRB1, HLA-DRB3, HLA-DRB4, HLA-DRB5, NBAS, OSBPL1A, RAB7A, RILP, RINT1, SPTBN2, STX18, USE1, ZW10.